Chorismate biosynthesis in Nostoc punctiforme (strain ATCC 29133 / PCC 73102)

Class: Metabolic intermediate biosynthesis

Sub-pathway: chorismate from D-erythrose 4-phosphate and phosphoenolpyruvate
Step 2 of 7: 3-dehydroquinate synthase, gene aroB (Npun_R5729), UniProt B2J913, EC 4.2.3.4
  7-phospho-2-dehydro-3-deoxy-D-arabino-heptonate = 3-dehydroquinate + phosphate [RHEA:21968]
  Cofactors: Co(2+), Zn(2+), NAD(+)
  Location: Cytoplasm
  Evidence for the pathway: by sequence model
Step 5 of 7: Shikimate kinase, gene aroK (Npun_R6293), UniProt B2IX35, EC 2.7.1.71
  shikimate + ATP = 3-phosphoshikimate + ADP + H(+) [RHEA:13121]
  Cofactors: Mg(2+)
  Location: Cytoplasm
  Evidence for the pathway: by sequence model
Step 6 of 7: 3-phosphoshikimate 1-carboxyvinyltransferase, gene aroA (Npun_F1315), UniProt B2IYE4, EC 2.5.1.19
  3-phosphoshikimate + phosphoenolpyruvate => 5-O-(1-carboxyvinyl)-3-phosphoshikimate + phosphate [RHEA:21256]
  Location: Cytoplasm
  Function: Catalyzes the transfer of the enolpyruvyl moiety of phosphoenolpyruvate (PEP) to the 5-hydroxyl of shikimate-3-phosphate (S3P) to produce enolpyruvyl shikimate-3-phosphate and inorganic phosphate.
  Evidence for the pathway: by sequence model
Step 7 of 7: Chorismate synthase, gene aroC (Npun_F3573), UniProt B2J1W7, EC 4.2.3.5
  5-O-(1-carboxyvinyl)-3-phosphoshikimate = chorismate + phosphate [RHEA:21020]
  Cofactors: FMNH2
  Evidence for the pathway: by sequence model
